Curated chemical-gene interactions, Comparative Toxicogenomics Database
Organism: organism not stated

Effects on cell and tissue processes:
- the compound results in increased cell chemotaxis (PMID 8875279)

Compound: Clindamycin (MeSH D002981)
